Automatic matches of the figure's words to Homo sapiens gene names (unchecked): TLR2, NAMPT, IK

Caption: Expression ratios representing the changing abundance of 237 bone-related mRNA species in MC3T3-E1 cells between days 10 and 28 in culture were used to populate the IPA osteoarthritis pathway network and signaling pathway activation state was assessed using the IPA molecular pathway predictor tool. Observed upregulation and downregulation of mRNAs are shown in red and green, respectively, while predicted activation or inhibition of signaling intermediates and pathways are shown in orange and blue.
Paper: Transcriptomic characterization of signaling pathways associated with osteoblastic differentiation of MC-3T3E1 cells. Louis M. Luttrell, et al. PLoS One. 2019;14(1):e0204197. PMC6319725, Fig 10
Pathway figure: Transcriptomic characterization of signaling pathways associated with osteoblastic differentiation of MC-3T3E1 cells
